# Meningothelial meningioma
Organism: Homo sapiens
Source: DisGeNet, disease

Members (12):
- AKT1, ALAD, BAP1, CST3, CSTB, CTSL, HES1, MLLT10, NF2, PGR, PTEN, SMO